# monomethyl-sulfate sulfohydrolase
KEGG reaction R01145

Equation
Monomethyl sulfate + H2O <=> Methanol + Sulfate

Compounds
- H2O (C00001, H2O)
- Sulfate (C00059, H2SO4)
- Methanol (C00132, CH4O)
- Monomethyl sulfate (C02704, CH4O4S)

Substrate-product pairs
- Methanol / Monomethyl sulfate (RC00462)

Enzymes
- monomethyl-sulfatase (EC 3.1.6.16)

Cross-references
- RHEA: 14224
